Kinetic measurements of one enzymatic reaction
Mangifera indica: Hexosyltransferases (EC 2.4.1), CGT (A0A0M4KE44). Source: Probing the Catalytic Promiscuity of a Regio- and Stereospecific C-Glycosyltransferase from Mangifera indica (PMID 26331569).
  - forward direction; tissue leaf; rate law Michaelis-Menten; recombinant; pH 9, 45 °C; kcat/Km(Maclurin) 3.4e+04 M^-1 s^-1, concentration(UDPglucose) 0.0008 M, concentration(Maclurin) 2.5e-06 to 0.0001 M, kcat 1.6 s^-1, Km(Maclurin) 4.7e-05 M

Reaction: UDPglucose + Maclurin <-> UDP + Maclurin 3-C-beta-D-glucoside (SABIO-RK)